Mitochondrial pathway: SAM
Species: Homo sapiens
Database: MitoCarta3.0 (Rath et al. 2021, PMID:33174596)
Parent terms: is a Protein import and sorting

Members (3):
- MTX1 (metaxin 1): (outer membrane)
- MTX2 (metaxin 2): (outer membrane)
- SAMM50 (SAMM50 sorting and assembly machinery component): (outer membrane)
